Regulon: Rv2779c regulon
Organism: Mycobacterium tuberculosis H37Rv
Source: CoryneRegNet 7
Regulator gene: Lrp/AsnC family transcriptional regulator

Activated targets (1):
- Rv2779c, Lrp/AsnC family transcriptional regulator: site GGGTCGAACATC and GGGTCGAACATC, experimental (Minch et al. 2015), PMID 25581030
